Reaction: (5Z,8Z,11Z,14Z)-eicosatetraenoyl-CoA + Alpha hs 18 0 = Phosphatidic acid (homo sapiens, C18:0, C20:4) cytosol + CoA
Not balanced or not checked.
Compounds:
- (5Z,8Z,11Z,14Z)-eicosatetraenoyl-CoA (MNXM1104493; chebi:57368), C41H62N7O17P3S, charge -4, SMILES CCCCC/C=C\C/C=C\C/C=C\C/C=C\CCCC(=O)SCCNC(=O)CCNC(=O)[C@H](O)C(C)(C)COP(=O)([O-])OP(=O)([O-])OC[C@H]1O[C@@H](N2C=NC3=C2N=CN=C3N)[C@H](O)[C@@H]1OP(=O)([O-])[O-]
- Alpha hs 18 0 (MNXM146523; biggM:alpha_hs_18_0)
- Phosphatidic acid (homo sapiens, C18:0, C20:4) cytosol (MNXM147272; biggM:pa_hs_18_0_20_4)
- CoA (MNXM727276; chebi:57287), C21H32N7O16P3S, charge -4, SMILES CC(C)(COP(=O)([O-])OP(=O)([O-])OC[C@H]1O[C@@H](N2C=NC3=C2N=CN=C3N)[C@H](O)[C@@H]1OP(=O)([O-])[O-])[C@@H](O)C(=O)NCCC(=O)NCCS

The same reaction in each source database:
- BiGG: Coenzyme A + Phosphatidic acid (homo sapiens,  C18:0, C20:4) cytosol = C20:4-CoA + Alpha hs 18 0[c]

Names: AGPAT1 18 0 20 4

Source identifiers: BiGG AGPAT1_18_0_20_4
MetaNetX MNXR95591
